MNXR205836: reaction in the MetaNetX namespace

Reaction: INDOMETHACIN glucuronide [side 1] + H(+) [side 1] + ADP [side 1] + phosphate [side 1] = INDOMETHACIN glucuronide [side 2] + ATP [side 1] + H2O [side 1]
Mass and charge balanced. Transport between compartments.
Compounds:
- INDOMETHACIN glucuronide (MNXM156792; chebi:184406), C25H24ClNO10, charge 0, SMILES COC1=CC2=C(C=C1)N(C(=O)C1=CC=C(Cl)C=C1)C(C)=C2CC(=O)O[C@@H]1O[C@H](C(=O)O)[C@@H](O)[C@H](O)[C@H]1O
- H(+) (MNXM1; mnx:PROTON), H, charge 1, SMILES [H+]
- ADP (MNXM40333; chebi:456216), C10H12N5O10P2, charge -3, SMILES NC1=NC=NC2=C1N=CN2[C@@H]1O[C@H](COP(=O)([O-])OP(=O)([O-])[O-])[C@@H](O)[C@H]1O
- phosphate (MNXM9; chebi:43474), HO4P, charge -2, SMILES [H]OP(=O)([O-])[O-]
- ATP (MNXM3; chebi:30616), C10H12N5O13P3, charge -4, SMILES NC1=NC=NC2=C1N=CN2[C@@H]1O[C@H](COP(=O)([O-])OP(=O)([O-])OP(=O)([O-])[O-])[C@@H](O)[C@H]1O
- H2O (WATER; mnx:WATER), H2O, charge 0, SMILES [H]O[H]

The same reaction in each source database:
- VMH IMN_GLCabc: Water [cytosol] + ATP [cytosol] + Indomethacin Glucuronide [extracellular] => h [cytosol] + ADP [cytosol] + hydrogenphosphate [cytosol] + Indomethacin Glucuronide [cytosol]
